3,4,3',4'-tetrachlorobiphenyl
Microgadus tomcod, Comparative Toxicogenomics Database, MeSH C028451

3,4,3',4'-tetrachlorobiphenyl results in increased expression of mRNA:
- AHRR (PMID 16519320)
- CYP1A (PMID 16313980)
- CYP1A1 (PMID 11337864)

Interactions in context:
- 2,3,3',4,4'-pentachlorobiphenyl inhibits the reaction [3,4,3',4'-tetrachlorobiphenyl results in increased expression of CYP1A mRNA] (PMID 16313980)
